Text mining of the figure suggests these Homo sapiens genes: SOX2, EPCAM, PRX, CCND1, FOXM1, NDUFA13

Caption: Overexpressed Prx II regulates stemness-associated properties of HCC cells. (A) Activation of VEGF/VEGFR2/STAT3 signaling via overexpressed Prx II-mediated stimulation of VEGF, to induce stemness gene expression such as SOX2, EpCAM and Keratin 19 and maintenance of stem cell properties. (B) Inducing Cyclin D1 by overactivation of Ras/Raf/MEK/ERK/FoxM1 pathway to induce stemness properties of HCC. (C) Additionally, the transcriptional activation of Prx II by overexpressed FoxM1 transcription factor. (D) Inhibition of oxidative stress and upregulation of stemness-associated properties by targeting ROS.
Paper: Peroxiredoxin II Regulates Cancer Stem Cells and Stemness-Associated Properties of Cancers. Nisansala Chandimali, et al. Cancers (Basel). 2018 Sep;10(9):305. PMC6162743, F2
Pathway figure: Overexpressed Prx II regulates stemness-associated properties of HCC cells
